resolvin D2 + NAD(+) = 7-oxoresolvin D2 + NADH + H(+)
Rhea reaction RHEA:53584

Participants:
- resolvin D2 [resolvin D2(1−)]: CHEBI:133367; formula C22H31O5, charge -1; SMILES CC/C=C\C[C@H](O)[C@H](O)/C=C/C=C/C=C\C=C\[C@@H](O)C/C=C\CCC(=O)[O-]
- NAD(+) [NAD(1−)]: CHEBI:57540; formula C21H26N7O14P2, charge -1; SMILES NC(=O)c1ccc[n+]([C@@H]2O[C@H](COP(=O)([O-])OP(=O)([O-])OC[C@H]3O[C@@H](n4cnc5c(N)ncnc54)[C@H](O)[C@@H]3O)[C@@H](O)[C@H]2O)c1
- 7-oxoresolvin D2 [7-oxoresolvin D2(1−)]: CHEBI:137497; formula C22H29O5, charge -1; SMILES CC/C=C\C[C@H](O)[C@H](O)/C=C/C=C/C=C\C=C\C(=O)C/C=C\CCC(=O)[O-]
- NADH [NADH(2−)]: CHEBI:57945; formula C21H27N7O14P2, charge -2; SMILES NC(=O)C1=CN([C@@H]2O[C@H](COP(=O)([O-])OP(=O)([O-])OC[C@H]3O[C@@H](n4cnc5c(N)ncnc54)[C@H](O)[C@@H]3O)[C@@H](O)[C@H]2O)C=CC1
- H(+) [hydron]: CHEBI:15378; formula H, charge 1; SMILES [H+]
Reaction SMILES (left to right): CC/C=C\C[C@H](O)[C@H](O)/C=C/C=C/C=C\C=C\[C@@H](O)C/C=C\CCC(=O)[O-].NC(=O)C1=CC=C[N+]([C@@H]2O[C@H](COP(=O)([O-])OP(=O)([O-])OC[C@H]3O[C@@H](N4C=NC5=C4N=CN=C5N)[C@H](O)[C@@H]3O)[C@@H](O)[C@H]2O)=C1>>CC/C=C\C[C@H](O)[C@H](O)/C=C/C=C/C=C\C=C\C(=O)C/C=C\CCC(=O)[O-].NC(=O)C1=CN([C@@H]2O[C@H](COP(=O)([O-])OP(=O)([O-])OC[C@H]3O[C@@H](N4C=NC5=C4N=CN=C5N)[C@H](O)[C@@H]3O)[C@@H](O)[C@H]2O)C=CC1.[H+]
Status: approved, chemically balanced.

Enzymes curated in Swiss-Prot (6 proteins, 6 organisms):
- Homo sapiens (Human): HPGD, 15-hydroxyprostaglandin dehydrogenase [NAD(+)] (P15428; physiological direction left-to-right; experimental; PMID:22844113)
- Bos taurus (Bovine): HPGD, 15-hydroxyprostaglandin dehydrogenase [NAD(+)] (Q3T0C2; physiological direction left-to-right; by similarity)
- Cavia porcellus (Guinea pig): HPGD, 15-hydroxyprostaglandin dehydrogenase [NAD(+)] (P70684; physiological direction left-to-right; by similarity)
- Macaca fascicularis (Crab-eating macaque) (Cynomolgus monkey): HPGD, 15-hydroxyprostaglandin dehydrogenase [NAD(+)] (Q8MJY8; physiological direction left-to-right; by similarity)
- Mus musculus (Mouse): Hpgd, 15-hydroxyprostaglandin dehydrogenase [NAD(+)] (Q8VCC1; physiological direction left-to-right; by similarity)
- Rattus norvegicus (Rat): Hpgd, 15-hydroxyprostaglandin dehydrogenase [NAD(+)] (O08699; physiological direction left-to-right; by similarity)

Literature: PMID:22844113
